Organism: Rattus norvegicus
Source: CORUM
Cell line: REF-52 cells
Purification: coimmunoprecipitation
Reference: PMID 8649368

Subunits (4):
- Bcar1 (BCAR1 scaffold protein, Cas family member): Breast cancer anti-estrogen resistance protein 1
- Crk (CRK proto-oncogene, adaptor protein): Adapter molecule crk
- Ptk2 (protein tyrosine kinase 2): Focal adhesion kinase 1
- Rapgef1 (Rap guanine nucleotide exchange factor 1): C3G protein

Complex: Bcar1-Crk-Ptk2-Rapgef1 complex
Functions: signaling
